EC 3.4.21.5: thrombin (BRENDA) (part 1 of 14)
Reaction: selective cleavage of Arg-/-Gly bonds in fibrinogen to form fibrin and release fibrinopeptides A and B
Class: Hydrolases > Acting on peptide bonds (peptidases) > Serine endopeptidases
Synonyms: fibrinogenase, thrombase, thrombofort, topical, thrombin-C, tropostasin, blood-coagulation factor II, activated, blood-coagulation factor IIa, factor IIa, thrombin, E, EC 3.4.4.13, alpha-thrombin, alphaTh, clotting factor IIa, activated factor II, beta-thrombin, TLE2

Protein:
- Bos taurus, Equus caballus, Homo sapiens, Sus scrofa, Mus musculus, Rattus norvegicus, Mesocricetus auratus, Oryctolagus cuniculus [Lundblad 1976, Landis 1981, Fenton 1977, Lanchantin 1973, Lundblad 1975, Giglio 1976, Bezaud 1988, Ascenzi 1986, Thompson 1977, Fasco 1973, Brandstetter 1992, Mazzucato 1998, Jhoti 1999, Brass 1992, Gibbs 1995, Weber 1995, Tsiang 1996, Naski 1991, Rydel 1994, Engh 1996, Russo 1997, Recacha 2000, Deinum 2002, De Cristofaro 2003a, Hayakawa 2000]
- further papers [Myles 2002, Lange 2000, Chambers 2000, Sadasivan 2000, Prasad 2004, Lopez 2003, Skordalakes 2001, Dullweber 2001, De Cristofaro 2003b, Backes 2000, Meh 2001, Buchanan 2001, Maekawa 2000, Mourao 2001, Michaud 2002, Weitz 2003, Walker 2005, Isetti 2004, Croy 2004, Shi 2004, Pineda 2004a, Scheffler 2004, James 2005, Nogami 2005b, Panizzi 2006]
- further papers [Bush 2006, Pajdak 2004, Lam 2007, Sutherland 2006, Isetti 2007, Carrell 2006, Pineda 2007, Gianni 2007, Bae 2007, Stief 2006, Nishi 2006, Pineda 2006, Bukys 2006, Bah 2006, Smadja 2007, Radau 2007, Bah 2007, Iyaguchi 2007, Rock 2007, Kamali 2009, Hanessian 2008, Hu 2009b, Schellhammer 2008, Alexandru 2008, Doria 2008]
- further papers [Cuccioloni 2009, Feutz 2008, Song 2009, Erez 2008, Ilas 2008, Esteso 2008, Lopez 2008, Mueller 2008, Miah 2009, Mo 2008, Fitzgibbon 2009, Sugawara 2009, Bae 2008, De Smedt 2009, Bae 2009b, Aizawa 2008, Ben Mansour 2009, Parrales 2010, Cooper 2009, Suzuki 2009, Yin 2010, Zhu 2010, Heil 2009, Chang 2010, Koelbel 2010]
- further papers [Bogatkevich 2009, Chang 2009, Cheng 2010, Chung 2010, Ofosu 2009, Kovach 2009, Qureshi 2009, Freitas 2010, Verghese 2009, Pu 2009, Kastl 2009, Maki 2010, Azizova 2009a, Dobrovolsky 2009, Azizova 2009b, Zhang 2010, Green 2010, Zhu 2009a, Zhu 2009b, Stangier 2009, Walfridsson 2010, Turpie 2009, Yoshikawa 2010, Lip 2009, Numakura 2010]

References:
[Lundblad 1976] Lundblad, R.L.; Kingdon, H.S.; Mann, K.G. Thrombin (1976), Methods Enzymol., 45, 156-176.
[Landis 1981] Landis, B.H.; Koehler, K.A.; Fenton II, J.W. Human thrombins. Group IA and IIA salt-dependent properties of alpha-thrombin (1981), J. Biol. Chem., 256, 4604-4610.
[Fenton 1977] Fenton, J.W.; Fasco, M.J.; Stackrow, A.B.; Aronson, D.L.; Young, A.M.; Finlayson, J.S Human thrombins. Production, evaluation, and properties of alpha-thrombin (1977), J. Biol. Chem., 252, 3587-3598.
[Lanchantin 1973] Lanchantin, G.F.; Friedmann, J.A.; Hart, D.W. Two forms of human thrombin. Isolation and characterization (1973), J. Biol. Chem., 248, 5956-5966.
[Lundblad 1975] Lundblad, R.L.; Uhteg, L.C.; Vogel, C.N.; Kingdon, H.S.; Mann, K.G. Preparation and partial characterization of two forms of bovine thrombin (1975), Biochem. Biophys. Res. Commun., 66, 482-489.
[Giglio 1976] Giglio, J.R.; Rossi, A.; Leone, F.A.; Chiericato, G.; Say, J.C. Isolation and characterization of an active three-chain molecular species of bovine thrombin (1976), Biochem. J., 159, 29-33.
[Bezaud 1988] Bezaud, A.; Guillin, M.C. Enzymic and nonenzymic properties of human beta-thrombin (1988), J. Biol. Chem., 263, 3576-3581.
[Ascenzi 1986] Ascenzi, P.; Menegatti, E.; Bolognesi, M.; Guarneri, M.; Amiconi, G. Catalytic properties of bovine alpha-thrombin: a comparative steady-state and pre-steady-state study (1986), Biochim. Biophys. Acta, 871, 319-323.
[Thompson 1977] Thompson, A.R.; Enfield, D.L.; Ericsson, L.H.; Legaz, M.E.; Fenton II, J.W. Human thrombin: partial primary structure (1977), Arch. Biochem. Biophys., 178, 356-367.
[Fasco 1973] Fasco, M.J.; Fenton II, J.W. Specificity of thrombin. I. Esterolytic properties of thrombin, plasma, trypsin, and chymotrypsin with Nbeta-substituted guanidino derivatives of p-nitrophenyl-p'-guanidinobenzoate (1973), Arch. Biochem. Biophys., 159, 802-812.
[Brandstetter 1992] Brandstetter, H.; Turk, D.; Hoeffken, H.W.; Grosse, D.; Sturzebecher, J.; Martin, P.D.; Edwards, B.F.; Bode, W. Refined 2.3 A X-ray crystal structure of bovine thrombin complexes formed with the benzamidine and arginine-based thrombin inhibitors NAPAP, 4-TAPAP and MQPA. A starting point for improving antithrombotics (1992), J. Mol. Biol., 226, 1085-1099.
[Mazzucato 1998] Mazzucato, M.; de Marco, L.; Masotti, A.; Pradella, P.; Bahou, W.F.; Ruggeri, Z.M. Characterization of the initial alpha-thrombin interaction with glycoprotein Ibaalpha in relation to platelet activation (1998), J. Biol. Chem., 273, 1880-1887.
[Jhoti 1999] Jhoti, H.; Cleasby, A.; Reid, S.; Thomas, P.J.; Weir, M.; Wonacott, A. Crystal structures of thombin complexed to a novel series of synthetic inhibitors containing a 5,5-trans lactone template (1999), Biochemistry, 38, 7969-7977.
[Brass 1992] Brass, L.F.; Woolkalis, M.J. Dual regulation of cyclic AMP formation by thrombin in HEL cells, a leukaemic cell line with megakaryocytic properties (1992), Biochem. J., 281, 73-80.
[Gibbs 1995] Gibbs, C.S.; Coutre, S.E.; Tsiang, M.; Li, W.X.; Jain, A.K.; Dunn, K.E.; Law, V.S.; Mao, C.T.; Matsumura, S.Y.; Mejza, S.J.; Paborsky, L.R.; Leung, L.L.K. Conversion of thrombin into an anticoagulant by protein engineering (1995), Nature, 378, 413-416.
[Weber 1995] Weber, P.C.; Lee, S.L.; Lewandowski, F.A.; Schadt, M.C.; Chang, C.H.; Kettner, C.A. Kinetic and crystallographic studies of thrombin with Ac-(D)Phe-Pro-boroArg-OH and its lysine, amidine, homolysine, and ornithine analogs (1995), Biochemistry, 34, 3750-3757.
[Tsiang 1996] Tsiang, M.; Paborsky, L.R.; Li, W.X.; Jain, A.K.; Mao, C.T.; Dunn, K.E.; Lee, D.W.; Matsumura, S.Y.; Matteucci, M.D.; Coutre, S.E.; Leung, L.L.K.; Gibbs, C.S. Protein engineering thrombin for optimal specificity and potency of anticoagulant activity in vivo (1996), Biochemistry, 35, 16449-16457.
[Naski 1991] Naski, M.C.; Lorand, L.; Shafer, J.A. Characterization of the kinetic pathway for fibrin promotion of alpha-thrombin-catalyzed activation of plasma factor XIII (1991), Biochemistry, 30, 934-941.
[Rydel 1994] Rydel, T.J.; Yin, M.; Padmanabhan, K.P.; Blankenship, D.T.; Cardin, A.D.; Correa, P.E.; Fenton 2nd, J.W.; Tulinsky, A. Crystallographic structure of human gamma-thrombin (1994), J. Biol. Chem., 269, 22000-22006.
[Engh 1996] Engh, R.A.; Brandstetter, H.; Sucher, G.; Eichinger, A.; Baumann, U.; Bode, W.; Huber, R.; Poll, T.; Rudolph, R.; von der Saal, W. Enzyme flexibility, solvent and æweak' interactions characterize thrombin-ligand interactions: implications for drug design (1996), Structure, 4, 1353-1362.
[Russo 1997] Russo, G.; Gast, A.; Schlaeger, E.J.; Angiolillo, A.; Pietropaolo, C. Stable expression and purification of a secreted human recombinant prethrombin-2 and its activation to thrombin (1997), Protein Expr. Purif., 10, 214-225.
[Recacha 2000] Recacha, R.; Costanzo, M.J.; Maryanoff, B.E.; Carson, M.; DeLucas, L.; Chattopadhyay, D. Structure of human alpha-thrombin complexed with RWJ-51438 at 1.7 A: unusual perturbation of the 60A-60I insertion loop (2000), Acta Crystallogr. Sect. D, 56, 1395-1400.
[Deinum 2002] Deinum, J.; Gustavsson, L.; Gyzander, E.; Kullman-Magnusson, M.; Edstroem, A.; Karlsson, R. A thermodynamic characterization of the binding of thrombin inhibitors to human thrombin, combining biosensor technology, stopped-Flow spectrophotometry, and microcalorimetry (2002), Anal. Biochem., 300, 152-162.
[De Cristofaro 2003a] De Cristofaro, R.; De Filippis, V. Interaction of the 268-282 region of glycoprotein Ibalpha with the heparin-binding site of thrombin inhibits the enzyme activation of factor VIII (2003), Biochem. J., 373, 593-601.
[Hayakawa 2000] Hayakawa, Y.; Hayashi, T.; Lee, J.; Srisomporn, P.; Maeda, M.; Ozawa, T.; Sakuragawa, N. Inhibition of thrombin by sulfated polysaccharides isolated from green algae (2000), Biochim. Biophys. Acta, 1543, 86-94.
[Myles 2002] Myles, T.; Yun, T.H.; Leung, L.L. Structural requirements for the activation of human factor VIII by thrombin (2002), Blood, 100, 2820-2826.
[Lange 2000] Lange, U.; Keilholz, W.; Schaub, G.A.; Landmann, H.; Markwardt, F.; Nowak, G. Biochemical characterization of a thrombin inhibitor from the bloodsucking bug Dipetalogaster maximus (2000), Haemostasis, 29, 204-211.
[Chambers 2000] Chambers, R.C.; Leoni, P.; Blanc-Brude, O.P.; Wembridge, D.E.; Laurent, G.J. Thrombin is a potent inducer of connective tissue growth factor production via proteolytic activation of protease-activated receptor-1 (2000), J. Biol. Chem., 275, 35584-35591.
[Sadasivan 2000] Sadasivan, C.; Yee, V.C. Interaction of the factor XIII activation peptide with alpha-thrombin. Crystal structure of its enzyme-substrate analog complex (2000), J. Biol. Chem., 275, 36942-36948.
[Prasad 2004] Prasad, S.; Cantwell, A.M.; Bush, L.A.; Shih, P.; Xu, H.; Di Cera, E. Residue Asp-189 controls both substrate binding and the monovalent cation specificity of thrombin (2004), J. Biol. Chem., 279, 10103-10108.
[Lopez 2003] Lopez, M.; Mende, K.; Steinmetzer, T.; Nowak, G. Cloning, purification and biochemical characterization of dipetarudin, a new chimeric thrombin inhibitor (2003), J. Chromatogr. B, 786, 73-80.
[Skordalakes 2001] Skordalakes, E.; Dodson, G.G.; Green, D.S.; Goodwin, C.A.; Scully, M.F.; Hudson, H.R.; Kakkar, V.V.; Deadman, J.J. Inhibition of human alpha-thrombin by a phosphonate tripeptide proceeds via a metastable pentacoordinated phosphorus intermediate (2001), J. Mol. Biol., 311, 549-555.
[Dullweber 2001] Dullweber, F.; Stubbs, M.T.; Musil, D.; Sturzebecher, J.; Klebe, G. Factorising ligand affinity: a combined thermodynamic and crystallographic study of trypsin and thrombin inhibition (2001), J. Mol. Biol., 313, 593-614.
[De Cristofaro 2003b] De Cristofaro, R.; De Candia, E. Thrombin domains: structure, function and interaction with platelet receptors (2003), J. Thromb. Thrombolysis, 15, 151-163.
[Backes 2000] Backes, B.J.; Harris, J.L.; Leonetti, F.; Craik, C.S.; Ellman, J.A. Synthesis of positional-scanning libraries of fluorogenic peptide substrates to define the extended substrate specificity of plasmin and thrombin (2000), Nat. Biotechnol., 18, 187-193.
[Meh 2001] Meh, D.A.; Siebenlist, K.R.; Brennan, S.O.; Holyst, T.; Mosesson, M.W. The amino acid sequence in fibrin responsible for high affinity thrombin binding (2001), Thromb. Haemost., 85, 470-474.
[Buchanan 2001] Buchanan, M.R.; Maclean, G.A.; Brister, S.J. Selective and sustained inhibition of surface-bound thrombin activity by intimatan/heparin cofactor II and its relevance to assessing systemic anticoagulation in vivo, ex vivo and in vitro (2001), Thromb. Haemost., 86, 909-913.
[Maekawa 2000] Maekawa, H.; Sato, H.; Tollefsen, D.M. Thrombin inhibition by HCII in the presence of elastase-cleaved HCII and thrombin-HCII complex (2000), Thromb. Res., 100, 443-451.
[Mourao 2001] Mourao, P.A.; Boisson-Vidal, C.; Tapon-Bretaudiere, J.; Drouet, B.; Bros, A.; Fischer, A. Inactivation of thrombin by a fucosylated chondroitin sulfate from echinoderm (2001), Thromb. Res., 102, 167-176.
[Michaud 2002] Michaud, S.E.; Wang, L.Z.; Korde, N.; Bucki, R.; Randhawa, P.K.; Pastore, J.J.; Falet, H.; Hoffmeister, K.; Kuuse, R.; Uibo, R.; Herod, J.; Sawyer, E.; Janmey, P.A. Purification of salmon thrombin and its potential as an alternative to mammalian thrombins in fibrin sealants (2002), Thromb. Res., 107, 245-254.
[Weitz 2003] Weitz, J.I. A novel approach to thrombin inhibition (2003), Thromb. Res., 109 Suppl 1, S17-22.
[Walker 2005] Walker, T.R.; Cadwallader, K.A.; MacKinnon, A.; Chilvers, E.R. Thrombin induces DNA synthesis and phosphoinositide hydrolysis in airway smooth muscle by activation of distinct receptors (2005), Biochem. Pharmacol., 70, 959-967.
[Isetti 2004] Isetti, G.; Maurer, M.C. Thrombin activity is unaltered by N-terminal truncation of factor XIII activation peptides (2004), Biochemistry, 43, 4150-4159.
[Croy 2004] Croy, C.H.; Koeppe, J.R.; Bergqvist, S.; Komives, E.A. Allosteric changes in solvent accessibility observed in thrombin upon active site occupation (2004), Biochemistry, 43, 5246-5255.
[Shi 2004] Shi, F.; Winzor, D.J.; Jackson, C.M. Temperature dependence of the thrombin-catalyzed proteolysis of prothrombin (2004), Biophys. Chem., 110, 1-13.
[Pineda 2004a] Pineda, A.O.; Zhang, E.; Guinto, E.R.; Savvides, S.N.; Tulinsky, A.; Di Cera, E. Crystal structure of the thrombin mutant D221A/D222K: the Asp222:Arg187 ion-pair stabilizes the fast form (2004), Biophys. Chem., 112, 253-256.
[Scheffler 2004] Scheffler, J.E.; Berliner, L.J. Aspartame and aspartame derivatives effect human thrombin catalytic activity (2004), Biophys. Chem., 112, 285-291.
[James 2005] James, C.; Collison, D.J.; Duncan, G. Characterization and functional activity of thrombin receptors in the human lens (2005), Invest. Ophthalmol. Vis. Sci., 46, 925-932.
[Nogami 2005b] Nogami, K.; Zhou, Q.; Myles, T.; Leung, L.L.; Wakabayashi, H.; Fay, P.J. Exosite-interactive regions in the A1 and A2 domains of factor VIII facilitate thrombin-catalyzed cleavage of heavy chain (2005), J. Biol. Chem., 280, 18476-18487.
[Panizzi 2006] Panizzi, P.; Friedrich, R.; Fuentes-Prior, P.; Richter, K.; Bock, P.E.; Bode, W. Fibrinogen substrate recognition by staphylocoagulase.(pro)thrombin complexes (2006), J. Biol. Chem., 281, 1179-1187.
[Bush 2006] Bush, L.A.; Nelson, R.W.; Di Cera, E. Murine thrombin lacks Na+ activation but retains high catalytic activity (2006), J. Biol. Chem., 281, 7183-7188.
[Pajdak 2004] Pajdak, W.; Radwan, J.; Guzik, T.J. Cleavage of prothrombin bound in immune complexes results in high thrombin enzymatic activity (2004), J. Physiol. Pharmacol., 55, 477-484.
[Lam 2007] Lam, J.K.; Chion, C.K.; Zanardelli, S.; Lane, D.A.; Crawley, J.T. Further characterization of ADAMTS-13 inactivation by thrombin (2007), J. Thromb. Haemost., 5, 1010-1018.
[Sutherland 2006] Sutherland, J.S.; Bhakta, V.; Filion, M.L.; Sheffield, W.P. The transferable tail: fusion of the N-terminal acidic extension of heparin cofactor II to alpha1-proteinase inhibitor M358R specifically increases the rate of thrombin inhibition (2006), Biochemistry, 45, 11444-11452.
[Isetti 2007] Isetti, G.; Maurer, M.C. Employing mutants to study thrombin residues responsible for factor XIII activation peptide recognition: a kinetic study (2007), Biochemistry, 46, 2444-2452.
[Carrell 2006] Carrell, C.J.; Bush, L.A.; Mathews, F.S.; Di Cera, E. High resolution crystal structures of free thrombin in the presence of K(+) reveal the molecular basis of monovalent cation selectivity and an inactive slow form (2006), Biophys. Chem., 121, 177-184.
[Pineda 2007] Pineda, A.O.; Chen, Z.W.; Marino, F.; Mathews, F.S.; Mosesson, M.W.; Di Cera, E. Crystal structure of thrombin in complex with fibrinogen gamma peptide (2007), Biophys. Chem., 125, 556-559.
[Gianni 2007] Gianni, S.; Ivarsson, Y.; Bah, A.; Bush-Pelc, L.A.; Di Cera, E. Mechanism of Na+ binding to thrombin resolved by ultra-rapid kinetics (2007), Biophys. Chem., 131, 111-114.
[Bae 2007] Bae, J.S.; Yang, L.; Manithody, C.; Rezaie, A.R. The ligand occupancy of endothelial protein C receptor switches the protease-activated receptor 1-dependent signaling specificity of thrombin from a permeability-enhancing to a barrier-protective response in endothelial cells (2007), Blood, 110, 3909-3916.
[Stief 2006] Stief, T.W. Specific determination of plasmatic thrombin activity (2006), Clin. Appl. Thromb. Hemost., 12, 324-329.
[Nishi 2006] Nishi, N.; Itoh, A.; Shoji, H.; Miyanaka, H.; Nakamura, T. Galectin-8 and galectin-9 are novel substrates for thrombin (2006), Glycobiology, 16, 15C-20C.
[Pineda 2006] Pineda, A.O.; Chen, Z.W.; Bah, A.; Garvey, L.C.; Mathews, F.S.; Di Cera, E. Crystal structure of thrombin in a self-inhibited conformation (2006), J. Biol. Chem., 281, 32922-32928.
[Bukys 2006] Bukys, M.A.; Kim, P.Y.; Nesheim, M.E.; Kalafatis, M. A control switch for prothrombinase: characterization of a hirudin-like pentapeptide from the COOH terminus of factor Va heavy chain that regulates the rate and pathway for prothrombin activation (2006), J. Biol. Chem., 281, 39194-39204.
[Bah 2006] Bah, A.; Garvey, L.C.; Ge, J.; Di Cera, E. Rapid kinetics of Na+ binding to thrombin (2006), J. Biol. Chem., 281, 40049-40056.
[Smadja 2007] Smadja, D.M.; Basire, A.; Amelot, A.; Conte, A.; Bieche, I.; Le Bonniec, B.F.; Aiach, M.; Gaussem, P. Thrombin bound to a fibrin clot confers angiogenic and hemostatic properties on endothelial progenitor cells (2007), J. Cell. Mol. Med., 12, 975-986.
[Radau 2007] Radau, G.; Fokkens, J. Design and X-ray crystal structures of human thrombin with synthetic cyanopeptide-analogues (2007), Pharmazie, 62, 83-88.
[Bah 2007] Bah, A.; Chen, Z.; Bush-Pelc, L.A.; Mathews, F.S.; Di Cera, E. Crystal structures of murine thrombin in complex with the extracellular fragments of murine protease-activated receptors PAR3 and PAR4 (2007), Proc. Natl. Acad. Sci. USA, 104, 11603-11608.
[Iyaguchi 2007] Iyaguchi, D.; Yao, M.; Watanabe, N.; Tanaka, I.; Toyota, E. Crystallization and preliminary x-ray studies of the unliganded wild-type bovine thrombin (2007), Protein Pept. Lett., 14, 923-924.
[Rock 2007] Rock, G.; Neurath, D.; Semple, E.; Harvey, M.; Freedman, M. Preparation and characterization of human thrombin for use in a fibrin glue (2007), Transfus. Med., 17, 187-191.
[Kamali 2009] Kamali, F.; Wood, P.; Ward, A. Vitamin K deficiency amplifies anticoagulation response to ximelagatran: possible implications for direct thrombin inhibitors and their clinical safety (2009), Ann. Hematol., 88, 141-149.
[Hanessian 2008] Hanessian, S.; Simard, D.; Bayrakdarian, M.; Therrien, E.; Nilsson, I.; Fjellstroem, O. Design, synthesis, and thrombin-inhibitory activity of pyridin-2-ones as P2/P3 core motifs (2008), Bioorg. Med. Chem. Lett., 18, 1972-1976.
[Hu 2009b] Hu, L.; Ibrahim, S.; Liu, C.; Skaar, J.; Pagano, M.; Karpatkin, S. Thrombin induces tumor cell cycle activation and spontaneous growth by down-regulation of p27Kip1, in association with the up-regulation of Skp2 and MiR-222 (2009), Cancer Res., 69, 3374-3382.
[Schellhammer 2008] Schellhammer, F.; Steinhaus, D.; Cohnen, M.; Hoppe, J.; Moedder, U.; Fuerst, G. Minimally invasive therapy of pseudoaneurysms of the trunk: application of thrombin (2008), Cardiovasc. Intervent. Radiol., 31, 535-541.
[Alexandru 2008] Alexandru, N.; Constantin, A.; Popov, D. Carbonylation of platelet proteins occurs as consequence of oxidative stress and thrombin activation, and is stimulated by ageing and type 2 diabetes (2008), Clin. Chem. Lab. Med., 46, 528-536.
[Doria 2008] Doria, C.; Fischer, C.P.; Wood, C.G.; Li, P.M.; Marra, S.; Hart, J. Phase 3, randomized, double-blind study of plasma-derived human thrombin versus bovine thrombin in achieving hemostasis in patients undergoing surgery (2008), Curr. Med. Res. Opin., 24, 785-794.
[Cuccioloni 2009] Cuccioloni, M.; Mozzicafreddo, M.; Sparapani, L.; Spina, M.; Eleuteri, A.M.; Fioretti, E.; Angeletti, M. Pomegranate fruit components modulate human thrombin (2009), Fitoterapia, 80, 301-305.
[Feutz 2008] Feutz, A.C.; Barrandon, Y.; Monard, D. Control of thrombin signaling through PI3K is a mechanism underlying plasticity between hair follicle dermal sheath and papilla cells (2008), J. Cell Sci., 121, 1435-1443.
[Song 2009] Song, M.; Zhang, Y.; Li, T.; Wang, Z.; Yin, J.; Wang, H. Highly sensitive detection of human thrombin in serum by affinity capillary electrophoresis/laser-induced fluorescence polarization using aptamers as probes (2009), J. Chromatogr. A, 1216, 873-878.
[Erez 2008] Erez, O.; Romero, R.; Kim, S.S.; Kim, J.S.; Kim, Y.M.; Wildman, D.E.; Than, N.G.; Mazaki-Tovi, S.; Gotsch, F.; Pineles, B.; Kusanovic, J.P.; Espinoza, J.; Mittal, P.; Mazor, M.; Hassan, S.S.; Kim, C.J. Over-expression of the thrombin receptor (PAR-1) in the placenta in preeclampsia: a mechanism for the intersection of coagulation and inflammation (2008), J. Matern. Fetal. Neonatal. Med., 21, 345-355.
[Ilas 2008] Ilas, J.; Tomasic, T.; Kikelj, D. Novel potent and selective thrombin inhibitors based on a central 1,4-benzoxazin-3(4H)-one scaffold (2008), J. Med. Chem., 51, 2863-2867.
[Esteso 2008] Esteso, G.; Mora, M.I.; Garrido, J.J.; Corrales, F.; Moreno, A. Proteomic analysis of the porcine platelet proteome and alterations induced by thrombin activation (2008), J. Proteomics, 71, 547-560.
[Lopez 2008] Lopez, J.J.; Salido, G.M.; Pariente, J.A.; Rosado, J.A. Thrombin induces activation and translocation of Bid, Bax and Bak to the mitochondria in human platelets (2008), J. Thromb. Haemost., 6, 1780-1788.
[Mueller 2008] Mueller, J.; Freitag, D.; Mayer, G.; Poetzsch, B. Anticoagulant characteristics of HD1-22, a bivalent aptamer that specifically inhibits thrombin and prothrombinase (2008), J. Thromb. Haemost., 6, 2105-2112.
[Miah 2009] Miah, M.F.; Boffa, M.B. Functional analysis of mutant variants of thrombin-activatable fibrinolysis inhibitor resistant to activation by thrombin or plasmin (2009), J. Thromb. Haemost., 7, 665-672.
[Mo 2008] Mo, W.; Zhang, Y.L.; Chen, H.S.; Wang, L.S.; Song, H.Y. A novel hirudin derivative characterized with anti-platelet aggregations and thrombin inhibition (2008), J. Thromb. Thrombolysis, 28, 230-237.
[Fitzgibbon 2009] Fitzgibbon, J.; Morrison, J.J.; Smith, T.J.; OBrien, M. Modulation of human uterine smooth muscle cell collagen contractility by thrombin, Y-27632, TNF alpha and indomethacin (2009), Reprod. Biol. Endocrinol., 7, 2-2.
[Sugawara 2009] Sugawara, T.; Jadhav, V.; Ayer, R.; Chen, W.; Suzuki, H.; Zhang, J.H. Thrombin inhibition by argatroban ameliorates early brain injury and improves neurological outcomes after experimental subarachnoid hemorrhage in rats (2009), Stroke, 40, 1530-1532.
[Bae 2008] Bae, J.S.; Rezaie, A.R. Protease activated receptor 1 (PAR-1) activation by thrombin is protective in human pulmonary artery endothelial cells if endothelial protein C receptor is occupied by its natural ligand (2008), Thromb. Haemost., 100, 101-109.
[De Smedt 2009] De Smedt, E.; Wagenvoord, R.; Coen Hemker, H. The technique of measuring thrombin generation with fluorogenic substrates: 3. The effects of sample dilution (2009), Thromb. Haemost., 101, 165-170.
[Bae 2009b] Bae, J.S.; Rezaie, A.R. Thrombin inhibits nuclear factor kappaB and RhoA pathways in cytokine-stimulated vascular endothelial cells when EPCR is occupied by protein C (2009), Thromb. Haemost., 101, 513-520.
[Aizawa 2008] Aizawa, P.; Winge, S.; Karlsson, G. Large-scale preparation of thrombin from human plasma (2008), Thromb. Res., 122, 560-567.
[Ben Mansour 2009] Ben Mansour, M.; Dhahri, M.; Venisse, L.; Jandrot-Perrus, M.; Chaubet, F.; Maaroufi, R.M. Mechanism of thrombin inhibition by heparin cofactor II and antithrombin in the presence of the ray (Raja radula) skin dermatan sulfate (2009), Thromb. Res., 123, 902-908.
[Parrales 2010] Parrales, A.; Palma-Nicolas, J.P.; Lopez, E.; Lopez-Colome, A.M. Thrombin stimulates RPE cell proliferation by promoting c-Fos-mediated cyclin D1 expression (2010), J. Cell. Physiol., 222, 302-312.
[Cooper 2009] Cooper, T.; Taber, D.; Mazur, J. Implementation of a collaborative drug therapy management service for inpatients receiving direct thrombin inhibitors (2009), Am. J. Health Syst. Pharm., 66, 1297-1303.
[Suzuki 2009] Suzuki, T.; Ikewaki, J.; Iwata, H.; Ohashi, Y.; Ichinose, A. The first two Japanese cases of severe type I congenital plasminogen deficiency with ligneous conjunctivitis: successful treatment with direct thrombin inhibitor and fresh plasma (2009), Am. J. Hematol., 84, 363-365.
[Yin 2010] Yin, X.; Wright, J.; Wall, T.; Grammas, P. Brain endothelial cells synthesize neurotoxic thrombin in Alzheimers disease (2010), Am. J. Pathol., 176, 1600-1606.
[Zhu 2010] Zhu, W.; Chandrasekharan, U.M.; Bandyopadhyay, S.; Morris, S.M.; DiCorleto, P.E.; Kashyap, V.S. Thrombin induces endothelial arginase through AP-1 activation (2010), Am. J. Physiol. Cell Physiol., 298, C952-C960.
[Heil 2009] Heil, S. [Heparin-induced thrombocytopenia type II with thrombosis in an intensive care patient: therapy management using the direct thrombin inhibitor argatroban] (2009), Anaesthesist, 58, 1119-1122.
[Chang 2010] Chang, H.; Tang, L.; Wang, Y.; Jiang, J.; Li, J. Graphene fluorescence resonance energy transfer aptasensor for the thrombin detection (2010), Anal. Chem., 82, 2341-2346.
[Koelbel 2010] Koelbel, T.; Donath, T.; Strandberg, K.; Flondell-Site, D.; Kuehme, T.; Gottsaeter, A.; Lindblad, B. Is increased thrombin activation in patients with abdominal aortic aneurysms dependent on area or volume of aneurysm thrombus mass? (2010), Angiology, 61, 113-118.
[Bogatkevich 2009] Bogatkevich, G.S.; Ludwicka-Bradley, A.; Silver, R.M. Dabigatran, a direct thrombin inhibitor, demonstrates antifibrotic effects on lung fibroblasts (2009), Arthritis Rheum., 60, 3455-3464.
[Chang 2009] Chang, C.J.; Hsu, L.A.; Ko, Y.H.; Chen, P.L.; Chuang, Y.T.; Lin, C.Y.; Liao, C.H.; Pang, J.H. Thrombin regulates matrix metalloproteinase-9 expression in human monocytes (2009), Biochem. Biophys. Res. Commun., 385, 241-246.
[Cheng 2010] Cheng, D.C.; Zhong, G.C.; Su, J.X.; Liu, Y.H.; Li, Y.; Wang, J.Y.; Hattori, T.; Ling, H.; Zhang, F.M. A sensitive HIV-1 envelope induced fusion assay identifies fusion enhancement of thrombin (2010), Biochem. Biophys. Res. Commun., 391, 1780-1784.
[Chung 2010] Chung, S.W.; Park, J.W.; Lee, S.A.; Eo, S.K.; Kim, K. Thrombin promotes proinflammatory phenotype in human vascular smooth muscle cell (2010), Biochem. Biophys. Res. Commun., 396, 748-754.
[Ofosu 2009] Ofosu, F.A.; Dewar, L.; Song, Y.; Cedrone, A.C.; Hortelano, G.; Craven, S.J. Early intraplatelet signaling enhances the release of human platelet PAR-1 and -4 amino-terminal peptides in response to thrombin (2009), Biochemistry, 48, 1562-1572.
[Kovach 2009] Kovach, I.M.; Kelley, P.; Eddy, C.; Jordan, F.; Baykal, A. Proton bridging in the interactions of thrombin with small inhibitors (2009), Biochemistry, 48, 7296-7304.
[Qureshi 2009] Qureshi, S.H.; Yang, L.; Manithody, C.; Iakhiaev, A.V.; Rezaie, A.R. Mutagenesis studies toward understanding allostery in thrombin (2009), Biochemistry, 48, 8261-8270.
[Freitas 2010] Freitas, S.C.; Barbosa, M.A.; Martins, M.C. The effect of immobilization of thrombin inhibitors onto self-assembled monolayers on the adsorption and activity of thrombin (2010), Biomaterials, 31, 3772-3780.
[Verghese 2009] Verghese, J.; Liang, A.; Sidhu, P.P.; Hindle, M.; Zhou, Q.; Desai, U.R. First steps in the direction of synthetic, allosteric, direct inhibitors of thrombin and factor Xa (2009), Bioorg. Med. Chem. Lett., 19, 4126-4129.
[Pu 2009] Pu, J.; Yang, T. Thrombin: A potential regulator between head injury and enhanced osteogenesis (2009), Biosci. Hypotheses, 2, 326-328.
[Kastl 2009] Kastl, S.P.; Speidl, W.S.; Katsaros, K.M.; Kaun, C.; Rega, G.; Assadian, A.; Hagmueller, G.W.; Hoeth, M.; de Martin, R.; Ma, Y.; Maurer, G.; Huber, K.; Wojta, J. Thrombin induces the expression of oncostatin M via AP-1 activation in human macrophages: a link between coagulation and inflammation (2009), Blood, 114, 2812-2818.
[Maki 2010] Maki, J.; Hirano, M.; Hoka, S.; Kanaide, H.; Hirano, K. Thrombin activation of proteinase-activated receptor 1 potentiates the myofilament Ca2+ sensitivity and induces vasoconstriction in porcine pulmonary arteries (2010), Br. J. Pharmacol., 159, 919-927.
[Azizova 2009a] Azizova, O.A.; Piryazev, A.P.; Aseychev, A.V.; Shvachko, A.G. Oxidative modification of fibrinogen inhibits its transformation into fibrin under the effect of thrombin (2009), Bull. Exp. Biol. Med., 147, 201-203.
[Dobrovolsky 2009] Dobrovolsky, A.B.; Titaeva, E.V.; Khaspekova, S.G.; Spiridonova, V.A.; Kopylov, A.M.; Mazurov, A.V. Inhibition of thrombin activity with DNA-aptamers (2009), Bull. Exp. Biol. Med., 148, 33-36.
[Azizova 2009b] Azizova, O.A.; Shvachko, A.G.; Aseichev, A.V. Effect of iron ions on functional activity of thrombin (2009), Bull. Exp. Biol. Med., 148, 776-779.
[Zhang 2010] Zhang, T.; Ma, Z.; Wang, R.; Wang, Y.; Wang, S.; Cheng, Z.; Xu, H.; Jin, X.; Li, W.; Wang, X. Thrombin facilitates invasion of ovarian cancer along peritoneum by inducing monocyte differentiation toward tumor-associated macrophage-like cells (2010), Cancer Immunol. Immunother., 59, 1097-1108.
[Green 2010] Green, D.; Karpatkin, S. Role of thrombin as a tumor growth factor (2010), Cell Cycle, 9, 656-661.
[Zhu 2009a] Zhu, H.; Hoppensteadt, D.; Adiguzel, C.; Bick, R.L.; Fareed, J. Comparison of immunogenic potentials of bovine thrombin preparations (2009), Clin. Appl. Thromb. Hemost., 15, 41-49.
[Zhu 2009b] Zhu, H.; Hoppensteadt, D.; Iqbal, O.; Litinas, E.; Adiguzel, C.; Fareed, J. Relative purity of different bovine thrombin preparations (2009), Clin. Appl. Thromb. Hemost., 15, 681-688.
[Stangier 2009] Stangier, J.; Clemens, A. Pharmacology, pharmacokinetics, and pharmacodynamics of dabigatran etexilate, an oral direct thrombin inhibitor (2009), Clin. Appl. Thromb. Hemost., 15, 9S-16S.
[Walfridsson 2010] Walfridsson, H.; Johansson, B.; Englund, A.; Kennebaeck, G.; Schwieler, J.; Kongstad, O.; Wahlander, K.; Malm, A.R.; Edvardsson, N. Effects of AZD0837, a novel direct thrombin inhibitor, on the electrophysiological properties of the human heart: a randomized, double-blind, parallel-group, placebo-controlled study (2010), Clin. Drug Investig., 30, 461-471.
[Turpie 2009] Turpie, A.G. Direct Factor Xa and direct thrombin inhibitors: a clinical trial update (2009), Curr. Opin. Drug Discov. Devel., 12, 497-508.
[Yoshikawa 2010] Yoshikawa, Y.; Hirayasu, H.; Tsuzuki, S.; Fushiki, T. Granzyme A and thrombin differentially promote the release of interleukin-8 from alveolar epithelial A549 cells (2010), Cytotechnology, 62, 325-332.
[Lip 2009] Lip, G.Y.; Rasmussen, L.H.; Olsson, S.B.; Jensen, E.C.; Persson, A.L.; Eriksson, U.; Wahlander, K.F.; Wahlander, K.F. Oral direct thrombin inhibitor AZD0837 for the prevention of stroke and systemic embolism in patients with non-valvular atrial fibrillation: a randomized dose-guiding, safety, and tolerability study of four doses of AZD0837 vs. vitamin K antagonists (2009), Eur. Heart J., 30, 2897-2907.
[Numakura 2010] Numakura, M.; Kusakabe, N.; Ishige, K.; Ohtake-Niimi, S.; Habuchi, H.; Habuchi, O. Preparation of chondroitin sulfate libraries containing disulfated disaccharide units and inhibition of thrombin by these chondroitin sulfates (2010), Glycoconj. J., 27, 479-489.